Organism: Homo sapiens
Source: CollecTRI
Content: signed transcription factor to target gene interactions collected from curated and text-mined resources

Activated targets (2):
- CDKN2A (cyclin dependent kinase inhibitor 2A): TRRUST; PMID 19122829
- MMP13 (matrix metallopeptidase 13): TRRUST; PMID 18054336

Repressed targets (17):
- APP (amyloid beta precursor protein): TRRUST (sign from the factor's usual mode); PMID 20145244
- CFLAR (CASP8 and FADD like apoptosis regulator): TRRUST (sign from the factor's usual mode); PMID 15540114, 20087862
- CITED2 (Cbp/p300 interacting transactivator with ED-rich tail 2): TRRUST; PMID 18054336
- DIRAS3 (DIRAS family GTPase 3): TRRUST; PMID 16158053
- ESR1 (estrogen receptor 1): TRRUST; PMID 19185986
- HSPA5 (heat shock protein family A (Hsp70) member 5): TRRUST; PMID 19417144
- IGFBP1 (insulin like growth factor binding protein 1): TRRUST; PMID 12609987
- IL18 (interleukin 18): TRRUST (sign from the factor's usual mode); PMID 11944905
- LPL (lipoprotein lipase): GOA; PMID 28855441
- MEF2A (myocyte enhancer factor 2A): TRRUST; PMID 12242305, 15194749
- MYEF2 (myelin expression factor 2): TRRUST; PMID 10487760
- NFKB1 (nuclear factor kappa B subunit 1): TRRUST; PMID 15964798
- PRL (prolactin): TRRUST; PMID 12609987
- RELA (RELA proto-oncogene, NF-kB subunit): TRRUST; PMID 15964798
- STAT6 (signal transducer and activator of transcription 6): TRRUST; PMID 21106524
- TNFRSF10B (TNF receptor superfamily member 10b): TRRUST; PMID 15964798
- TP53 (tumor protein p53): TRRUST; PMID 15964798

Transcription factor: HDAC9 (histone deacetylase 9)
